Possible Homo sapiens genes, matched automatically to the figure's text: ECT, OPTN, PINK1, PHB2

Caption: Dual-pathway model of mitophagy in cochlear hair cells. Damaged mitochondria are cleared via two parallel pathways: (1) Ubiquitin-dependent: Depolarization stabilizes PINK1, recruiting Parkin to ubiquitinate OMM proteins. Receptors (OPTN, NDP52) bind ubiquitin and LC3 to recruit mitochondria to autophagosomes. (2) Ubiquitin-independent: OMM receptors (BNIP3L/NIX, FUNDC1) and IMM receptor PHB2 directly bind LC3 via LIR motifs. Both pathways require Drp1-mediated fission and culminate in lysosomal degradation, crucial for preventing oxidative stress and ototoxicity
Paper: Targeting Autophagy for Otoprotection: Translating Basic Mechanisms into Clinical Strategies. Fei Wang, et al. Int J Mol Sci. 2026 Mar;27(5). PMC12984700, F2
Pathway figure: Dual-pathway model of mitophagy in cochlear hair cells
